Organism: Herminiimonas arsenicoxydans

Sub-pathway: protoheme from protoporphyrin-IX
Step 1 of 1: Ferrochelatase, gene hemH (HEAR2650), UniProt A4G8D5, EC 4.98.1.1
  heme b + 2 H(+) = protoporphyrin IX + Fe(2+) [RHEA:22584]
  Location: Cytoplasm
  Evidence for the pathway: by sequence model

Pathway: protoheme biosynthesis (porphyrin-containing compound metabolism) in Herminiimonas arsenicoxydans.
